Pathway figure: Research progress on radiation resistance of cervical cancer
Paper: The research progress on radiation resistance of cervical cancer. Meli Liang, et al. Front Oncol. 2024;14:1380448. PMC11033433, F4
Automatic matches of the figure's words to Homo sapiens gene names (unchecked): CDC25C, KLK5, CCNB1, ATM, ZNF582

Caption: The influence of cervical cancer radiosensitivity by modulation of cell cycle arrest (A) Overexpression of KLK5 prevents G2/M phase arrest and enhances the radiosensitivity of cervical cancer cells through the cyclin B1 signaling pathway. (B) Overexpression of ZNF582 induces p27/p21 accumulation, inhibits the PI3K/Akt pathway, induces S/G2 phase arrest, and enhances radioresistance in cervical cancer cells. (C) Radiation-induced activation of protein kinase CHK1 leads to phosphorylation of protein phosphatase CDc25C at Ser216, which inhibits phosphate removal from Cdc2. Failure to activate CDc2 results in G2/M arrest and enhanced radiation resistance. (D) Upregulation of Rab12 by E6 and E7 promotes CDc25C phosphorylation and inhibits CDc2 activation, inducing G2/M arrest and enhancing radiation resistance. (E) Activated ATM can induce G2/M phase arrest through ATM-Chk2 and ATR-CHK1 signaling pathways while also inducing G1/M phase arrest through P53 phosphorylation to enhance radiation resistance.
